Components-Targets-pathway network
Discovery of the possible mechanisms in kouyanqing granule for treatment of oral ulcers based on network pharmacology. Pan Chen, et al. BMC Complement Med Ther. 2020;20:258. PMC7436979, F6

The Components-Targets-pathway network. Purple circles represent the key targets in disease pathway. Pink hexagons represent the sixteen active compounds of KYQG. Blue square represents the disease pathway

Automatic matches of the figure's words to Homo sapiens gene names (unchecked): EGFR, NOS3, IL6, CASP3, CCL5, NOS2, RELA, BCL2, PTGS2, MMP9, HMOX1, EDN1, EGF, TNF, MAPK3, VEGFA, IFNG, IL1B, TLR4, MAPK1, JUN
